MNXR136289: anteisoheptadecanoyl-lipoteichoic acid synthesis (n=24), linked, unsubstituted

Reaction: 24 CMP + Anteisoheptadecanoyllipoteichoic acid (n=24), linked, unsubstituted = Diglucosyl-1,2 dianteisoheptadecanoylglycerol + 24 CDP-glycerol
Not balanced or not checked.
Compounds:
- CMP (MNXM1103302; chebi:60377), C9H12N3O8P, charge -2, SMILES NC1=NC(=O)N([C@@H]2O[C@H](COP(=O)([O-])[O-])[C@@H](O)[C@H]2O)C=C1
- Anteisoheptadecanoyllipoteichoic acid (n=24), linked, unsubstituted (MNXM5622; seedM:cpd15750)
- Diglucosyl-1,2 dianteisoheptadecanoylglycerol (MNXM6240; seedM:cpd15732)
- CDP-glycerol (MNXM740148; chebi:58311), C12H19N3O13P2, charge -2, SMILES NC1=NC(=O)N([C@@H]2O[C@H](COP(=O)([O-])OP(=O)([O-])OC[C@H](O)CO)[C@@H](O)[C@H]2O)C=C1
EC numbers: 2.7.8.12 (teichoic acid poly(glycerol phosphate) polymerase)

The same reaction in each source database:
- ModelSEED rxn10293 (anteisoheptadecanoyl-lipoteichoic acid synthesis (n=24), linked, unsubstituted): 24 CDPglycerol + Diglucosyl-1,2 dianteisoheptadecanoylglycerol = 24 CMP + 24 H+ + Anteisoheptadecanoyllipoteichoic acid (n=24), linked, unsubstituted
